CTH (Homo sapiens): relations recorded in PhosphoSitePlus

CTH has its phosphorylation controlled by PRKG2 [PMID 25900831, 26539823, 29970364, 31439665, 31759247].